A biochemical reaction

## Equation
11beta,21-Dihydroxy-5beta-pregnane-3,20-dione + NADP+ <=> Corticosterone + NADPH + H+

## Compounds
NADPH (C00005, C21H30N7O17P3)
NADP+ (C00006, C21H29N7O17P3)
H+ (C00080, H)
Corticosterone (C02140, C21H30O4)
11beta,21-Dihydroxy-5beta-pregnane-3,20-dione (C05475, C21H32O4)

## Substrate-product pairs
NADPH / NADP+ (RC00001)
Corticosterone / 11beta,21-Dihydroxy-5beta-pregnane-3,20-dione (RC00145)

The reaction described above: 11beta,21-dihydroxy-5beta-pregnane-3,20-dione:NADP+ 4,5-oxidoreductase
KEGG reaction R03850

## Enzymes
Delta4-3-oxosteroid 5beta-reductase (EC 1.3.1.3)
